Glycerol degradation via glycerol kinase pathway in Xanthobacter versatilis

Class: Polyol metabolism

Sub-pathway: sn-glycerol 3-phosphate from glycerol
Step 1 of 1: Glycerol kinase, gene glpK (Xaut_2809), UniProt A7IJ56, EC 2.7.1.30
  glycerol + ATP = sn-glycerol 3-phosphate + ADP + H(+) [RHEA:21644]
  Regulation: Inhibited by fructose 1,6-bisphosphate (FBP).
  Evidence for the pathway: by sequence model
